Curated chemical-gene interactions, Comparative Toxicogenomics Database
Organism: Homo sapiens

Effects on cell and tissue processes:
- [the compound co-treated with dabrafenib] results in decreased cell population proliferation, in Melanocytes, Cell Line, Tumor (PMID 37072838)
- [the compound co-treated with trametinib] results in decreased cell population proliferation, in Melanocytes, Cell Line, Tumor (PMID 37072838)
- [the compound co-treated with Vemurafenib] results in decreased cell population proliferation, in Melanocytes, Cell Line, Tumor (PMID 37072838)

Compound: soraphen A (MeSH C086151)
